SynGO synapse annotation of Rpl5
GO-CAM causal activity model. Organism: Mus musculus.
Rationale: Supplemental table S1 contains 698 synaptic proteins identified in three different experimental approaches: isolated PSD preparation, MAGUK-associated signalling complexes (MASC) and AMPA receptor complexes (ARCs). RL5_MOUSE was found in the isolated PSD fraction. For proteins coming from datasets derived from PSD (detergent-resistant synaptic junctions) preparations without defined selection / enrichment of the pre- or postsynaptic compartment we cannot assign these proteins to excitatory and/or inhibitory nor to the presynapse or / and postsynapse without further information.. Experimental description: Here we present a large-scale proteomic analysis of the postsynaptic proteome (PSP) of mouse brain. p.17
Gene products: Rpl5

Annotated activities:
1. activity of Rpl5 [cell fractionation, mass spectrometry: PMID 16635246]
   occurs in: synapse (part of brain) [PMID 16635246]